One subsystem of Curated model of A. baumannii ATCC 19606 (BioModels MODEL2406250008), a genome-scale metabolic model of Acinetobacter baumannii ATCC 19606 = CIP 70.34 = JCM 6841: 1 reaction and 2 genes.

- ADP + Orthophosphate + Succinyl-CoA ⇌ ATP + Succinate + CoA in the cytoplasm. Succinate:CoA ligase (ADP-forming) (EC 6.2.1.5), encoded by PROKKA_01888 and PROKKA_01889.

Subsystem: Citrate cycle (TCA cycle); rn00640 Propanoate metabolism; rn00720 Carbon fixation pathways in prokaryotes; rn01100 Metabolic pathways; rn01110 Biosynthesis of secondary metabolites; rn01120 Microbial metabolism in diverse environments; rn01200 Carbon metabolism